Proposed pathway for the synthesis of pyocyanin
The purification, crystallization and preliminary structural characterization of FAD-dependent monooxygenase PhzS, a phenazine-modifying enzyme from Pseudomonas aeruginosa             . Neelakshi Gohain, et al. Acta Crystallogr Sect F Struct Biol Cryst Commun. 2006 Oct 1;62(Pt 10):989-992. PMC2225181, F1
